Pathway figure: Acetylcholine‐dependent upregulation of TASK‐1 channels in thalamic interneurons by a smooth muscle‐like signalling pathway
Paper: Acetylcholine‐dependent upregulation of TASK‐1 channels in thalamic interneurons by a smooth muscle‐like signalling pathway. Michael Leist, et al. J Physiol. 2017 Sep 1;595(17):5875-5893. PMC5577536, F6

Caption: Binding of ACh to Gi/o‐protein‐coupled M2/M4AChR (the α subunit is not shown) leads to the activation of PI3Kβ via binding of the G‐protein βγ subunit. While the inhibition of the catalytic p110 subunit by the regulatory p85 subunit is released, the SH2 domain‐dependent interaction of p85 with c‐Src leads to activation of TK activity. c‐Src activation increases current through TASK‐1 (or TASK‐1,3) channels by direct interaction (as indicated by the short time scale of minutes of the Oxo effect) with the channel protein. Facilitation of trafficking and integration of channels into the membrane (possible via the adapter proteins p11 and 14‐3‐3) is a potential second mechanism. The product of p110 enzymatic activity, the phospholipid PIP3, potentially facilitates the interaction between the components of the receptor cascade, which may be arranged in close spatial proximity. The box indicates the sites of action of enzyme activators (green arrows) and inhibitors (depicted by grey ┬ symbols) used in the present study.
